Members of one enzyme class:

- iodotyrosine deiodinase. 2 iodide + L-tyrosine + 2 NADP(+) = 3,5-diiodo-L-tyrosine + 2 NADPH + H(+)
- 2,4-dichlorobenzoyl-CoA reductase. 4-chlorobenzoyl-CoA + chloride + NADP(+) = 2,4-dichlorobenzoyl-CoA + NADPH

These make up enzyme class EC 1.21.1.-: Oxidoreductases > Catalyzing the reaction X-H + Y-H = 'X-Y' > With NAD(+) or NADP(+) as acceptor.
